A drug

## Properties
Formula: C16H17N7O2S
Exact mass: 371.1164
Mol weight: 371.42

## Efficacy
Anti-inflammatory, Antirheumatic, Immunosuppressant, Janus kinase (JAK) inhibitor

## Diseases
Rheumatoid arthritis
Coronavirus disease 2019
Alopecia areata

## Targets
JAK1
JAK2

## Pathways of the targets
Chemokine signaling pathway (hsa04062)
Osteoclast differentiation (hsa04380)
JAK-STAT signaling pathway (hsa04630)
Coronavirus disease (hsa05171)

## Metabolism
Transporter: ABCB1, ABCG2, SLC22A8, SLC47A2

## Class
Anti-inflammatory
DG01985  Disease modifying anti-rheumatic drug (DMARD)
DG02020  JAK inhibitor
Dermatological agent
DG03243  Atopic dermatitis agent
Transporter substrate
DG01665  ABCB1 substrate
DG01913  ABCG2 substrate
DG02860  SLC22A8 substrate
DG03002  SLC47A2 substrate

The drug described above: Baricitinib (JAN/USAN/INN)
KEGG drug D10308
Also called: Olumiant (TN)

## Products
Other

## Classification
Anatomical Therapeutic Chemical (ATC) classification > L ANTINEOPLASTIC AND IMMUNOMODULATING AGENTS > L04 IMMUNOSUPPRESSANTS > L04A IMMUNOSUPPRESSANTS > L04AF Janus-associated kinase (JAK) inhibitors > L04AF02 Baricitinib
USP drug classification > Immunological Agents > Immunological Agents, Other > JAK Inhibitors > Baricitinib
Therapeutic category of drugs in Japan > 3  Agents affecting metabolism > 39  Other agents affecting metabolism > 399  Miscellaneous > 3999  Others
Drug groups > Anti-inflammatory > DG01985  Disease modifying anti-rheumatic drug (DMARD) > DG02020  JAK inhibitor
Drug groups > Dermatological agent > DG03243  Atopic dermatitis agent
Drug groups > Transporter substrate > DG01665  ABCB1 substrate
Drug groups > Transporter substrate > DG01913  ABCG2 substrate
Drug groups > Transporter substrate > DG02860  SLC22A8 substrate
Drug groups > Transporter substrate > DG03002  SLC47A2 substrate
Drug classes > Immunological agent > DG02020  JAK inhibitor
Drug classes > Antirheumatic agent > DG01985  Disease modifying anti-rheumatic drug (DMARD)
Drug classes > Dermatological agent > DG03243  Atopic dermatitis agent
Target-based classification of drugs > Protein kinases > Non-receptor tyrosine kinases > JAK family > JAK1
Target-based classification of drugs > Protein kinases > Non-receptor tyrosine kinases > JAK family > JAK2
New drug approvals in the USA [br08319.html] > New molecular entities and new therapeutic biological products
New drug approvals in Europe [br08329.html] > European public assessment reports (EPAR) authorised medicine
New drug approvals in Japan [br08318.html] > Drugs with new active ingredients
New drug approvals in the USA, Europe and Japan [br08328.html] > Approval dates by FDA, EMA and PMDA
Drug metabolizing enzymes and transporters [br08309.html] > Drug transporters

## Comment
Treatment of autoimmune diseases, inflammatory disease, rheumatoid arthritis
Therapeutic category: 3999
ATC code: L04AF02
Product: D10308<JP/US>

## Cross-references
CAS: 1187594-09-7
PubChem: 163312339
ChEBI: 95341
PDB-CCD: 3JW[PDBj]
